AKAP7 (Homo sapiens): relations recorded in Comparative Toxicogenomics Database
Pathway Commons computed the links between genes from records about chemicals. Many just mean that two genes share a chemical or a treatment in the cited papers.

AKAP7 is affected by 3-isobutyl-1-methyl-7H-xanthine [PMID 16997883]; 5-aza-2'-deoxycytidine [PMID 23300844]; 8-Br-cAMP [PMID 16997883]; CGP 52608 [PMID 28238834]; Manganese [PMID 17175027]; N(alpha)-methyl-L-tryptophan [PMID 31054353]; acrylamide [PMID 28959563, 32763439]; aflatoxin B1 [PMID 19770486, 22100608, 27153756]; aristolochic acid A [PMID 33212167]; benzo[a]pyrene [PMID 27901495]; bisphenol A [PMID 31601247]; cisplatin [PMID 23300844]; copper(II) sulfate [PMID 19549813]; cyclosporin A [PMID 27989131]; dexamethasone [PMID 16997883]; dicrotophos [PMID 28302478]; fulvestrant [PMID 31601247]; hydrogen peroxide [PMID 20044591]; manganese(II) chloride [PMID 17175027]; methotrexate [PMID 24449571]; methylmercury chloride [PMID 28001369]; paracetamol [PMID 22230336]; valproic acid [PMID 23179753, 29154799]; zoledronic acid [PMID 24714768].
AKAP7 is in a complex with RORA.